two-component system, OmpR family, sensor histidine kinase GraS
KEGG ortholog K19077
Symbol: graS
EC: 2.7.13.3

Pathways
* Cationic antimicrobial peptide (CAMP) resistance (map01503)
* Two-component system (map02020)

Modules
* Cationic antimicrobial peptide (CAMP) resistance, dltABCD operon (M00725)
* Cationic antimicrobial peptide (CAMP) resistance, lysyl-phosphatidylglycerol (L-PG) synthase MprF (M00726)
* Cationic antimicrobial peptide (CAMP) resistance, VraFG transporter (M00730)

Functional classification
* KEGG Orthology (KO) > Brite Hierarchies > Protein families: metabolism > Protein kinases
* KEGG Orthology (KO) > Brite Hierarchies > Protein families: signaling and cellular processes > Two-component system
* KEGG Orthology (KO) > Brite Hierarchies > Protein families: signaling and cellular processes > Antimicrobial resistance genes
* Enzymes > 2. Transferases > 2.7  Transferring phosphorus-containing groups > 2.7.13  Protein-histidine kinases > 2.7.13.3  histidine kinase
* Protein kinases > Histidine kinases > OmpR family
* Two-component system > OmpR family > GraS-GraR (cationic antimicrobial peptide transport)
* Antimicrobial resistance genes > Gene sets > CAMP resistance modules > Cationic antimicrobial peptide (CAMP) resistance, dltABCD operon
* Antimicrobial resistance genes > Gene sets > CAMP resistance modules > Cationic antimicrobial peptide (CAMP) resistance, lysyl-phosphatidylglycerol (L-PG) synthase MprF
* Antimicrobial resistance genes > Gene sets > CAMP resistance modules > Cationic antimicrobial peptide (CAMP) resistance, VraFG transporter

Cross-references
* COG: COG0642
* GO: 0000155

References
* Meehl M et al. Interaction of the GraRS two-component system with the VraFG ABC transporter to support vancomycin-intermediate resistance in Staphylococcus aureus. Antimicrob Agents Chemother 51:2679-89 (2007) doi:10.1128/AAC.00209-07
* Falord M et al. Investigation of the Staphylococcus aureus GraSR regulon reveals novel links to virulence, stress response and cell wall signal transduction pathways. PLoS One 6:e21323 (2011) doi:10.1371/journal.pone.0021323
